TRIP12: innate immunity interactions
Curated in InnateDB. Organism: Homo sapiens.

- EED physically associates with TRIP12 (physical association). anti bait coimmunoprecipitation, epithelial cell, prostate gland, PMID 24457600